Ortholog: tetratricopeptide repeat protein 41
KEGG ortholog K24944
Symbol: TTC41

[Functional classification]
- KEGG Orthology (KO) > Brite Hierarchies > Protein families: signaling and cellular processes > Domain-containing proteins not elsewhere classified
- Domain-containing proteins not elsewhere classified > Other domain-containing proteins > Tetratricopeptide repeat-containing proteins

[Genes in model organisms]
- Mus musculus (house mouse): Ttc41
- Rattus norvegicus (rat): Ttc41
- Danio rerio (zebrafish): ttc41

[References]
- van den Akker E et al. The common viral insertion site Evi12 is located in the 5'-noncoding region of Gnn, a novel gene with enhanced expression in two subclasses of human acute myeloid leukemia. J Virol 79:5249-58 (2005) PMID:15827139
